Immunotoxins
Macaca fascicularis, Comparative Toxicogenomics Database, MeSH D000922

Interactions in context:
- Immunotoxins binds to and results in decreased activity of FGFR1 protein (PMID 32866523)

Effects on cell and tissue processes:
- Immunotoxins results in decreased calcium ion homeostasis, in Urine (PMID 32866523)
- [Immunotoxins results in decreased calcium ion homeostasis] which results in increased abundance of Calcium, in Urine (PMID 32866523)
- Immunotoxins results in decreased leukocyte homeostasis, in Blood, Killer Cells, Natural (PMID 32866523)
- Immunotoxins results in decreased leukocyte homeostasis, in Blood, Neutrophils (PMID 32866523)
- Immunotoxins results in increased positive regulation of cell growth, in Liver, Kupffer Cells (PMID 32866523)
- Immunotoxins results in increased positive regulation of cell population proliferation, in Liver, Kupffer Cells (PMID 32866523)
- Immunotoxins results in increased positive regulation of cell population proliferation, in Spleen, Mononuclear Phagocyte System (PMID 32866523)
- Immunotoxins results in increased positive regulation of immunoglobulin production, in Serum (PMID 32866523)
- Immunotoxins results in increased positive regulation of neutrophil extravasation, in Spleen, Neutrophils (PMID 32866523)
- Immunotoxins results in increased positive regulation of neutrophil extravasation, in Liver, Neutrophils (PMID 32866523)
